# Rtn4rl2
Organism: Mus musculus
Protein name: Reticulon-4 receptor-like 2

Ligands in cell-cell communication lists:
- Adgrb1 (Adhesion G protein-coupled receptor B1): listed by ConnectomeDB2025; inferred from the human pair; PMID 30477585
- Lgals3 (Galectin-3): listed by NicheNet v1; predicted
- Mag (Myelin-associated glycoprotein): listed by ConnectomeDB2025; inferred from the human pair; PMID 15673660
- Rtn4 (Reticulon-4): listed by CellTalkDB; PMID 14664809